cxcr2 (ZFIN:ZDB-GENE-100414-1)
GO-CAM causal activity model. Organism: Danio rerio.

Annotated activities:
- cxcr2 has granulocyte colony-stimulating factor binding [genetic interaction: PMID 27815178]
- cxcr2 acts causally upstream of or within defense response to bacterium [mutant phenotype: PMID 23475575]
- cxcr2 acts causally upstream of or within neutrophil activation [mutant phenotype: PMID 23475575]